Compound: 3-Hydroxy-3-(methylthio)propanoyl-CoA
KEGG compound C20968
Also called: 3-Hydroxy-3-(methylsulfanyl)propanoyl-CoA

Properties
- Formula: C25H42N7O18P3S2
- Exact mass: 885.1241
- Mol weight: 885.69

Reactions
- 3-(Methylthio)acryloyl-CoA + H2O <=> 3-Hydroxy-3-(methylthio)propanoyl-CoA (R10945, EC 4.2.1.155)
- 3-Hydroxy-3-(methylthio)propanoyl-CoA <=> 3-Oxopropionyl-CoA + Methanethiol (R10946, EC 4.2.1.155)

Cross-references
- PubChem: 254741427
